Reaction: Ferricytochrome c6 (MNXM146389) [side 1] + a reduced ferredoxin [iron-sulfur] cluster (MNXM169) [side 2] = Ferrocytochrome c6 (MNXM146395) [side 1] + an oxidized ferredoxin [iron-sulfur] cluster (MNXM178) [side 2] + hnu (MNXM517) [side 2]
Not balanced or not checked. Transport between compartments.

The same reaction in each source database:
- BiGG: 2 Reduced ferredoxin [cytosol] + 2 Ferricytochrome c6 [u] = 2 Ferrocytochrome c6 [u] + 2 Oxidized ferredoxin [cytosol] + 2 Light [cytosol]

Names: Photosystem I (ferrocytochrome)

Source identifiers: BiGG PSI_2
MetaNetX MNXR103255
